Automatic matches of the figure's words to Homo sapiens gene names (unchecked): CDH1, CTNNB1, TLR4, TLR8, TLR5, TLR6, TLR7, NMUR1, TLR1, TLR3, TLR9, TLR10, TLR2

Caption: The role of gut microbiota in the development of T1D. Gut flora can affect islet autoimmunity through mechanisms: 1) expression of autoantigen mimicry to activate autoreactive T cells by antigen-presenting cells to destruct islet beta cells; 2) generating metabolites, such as acetate, butyrate etc, to induce the differentiation or migration of regulatory T cells to control autoreactivity through GPCR signaling pathway (such as Gpr43); 3) gut bacteria-derived pathogen-associated molecular patterns (PAMP) activate TLR signaling pathway to initiate the inflammation, which activates autoreactive T cells and/or directly cause injury to beta cells through inflammatory cytokines; 4) gut bacteria can penetrate the leaky gut and cause inflammation to destruct beta cells.
Paper: Type 1 diabetes and gut microbiota: friend or foe?. Changyun Hu, et al. Pharmacol Res. ;98:9-15. PMC4469505, F1
Pathway figure: Gut microbiota in the development of T1D
